# CcpB regulon

Organism: Lactococcus lactis subsp. cremoris SK11
Source: RegPrecise 3
Regulator type: Transcription factor
Regulation mode: repressor
Size: 2 genes in 1 operons
Method: comparative genomics reconstruction; positions are relative to the first gene's start codon

Regulated operons:
Operon ywbB-ccpB
  Site: ATGGAACGCGTTTCAT at -56 (score 6.3)
  ywbB (LACR_2446): Predicted sugar phosphate hydrolase, HAD superfamily
  ccpB (LACR_2447): Sugar utilization transcriptional regulator CcpB, LacI family

Biological process: Sugar utilization
Regulator family: LacI
Regulator locus tag: LACR_2447
Regulog: CcpB - Streptococcaceae
